A KEGG ortholog group

Functional classification
  KEGG Orthology (KO) > Not Included in Pathway or Brite > Poorly characterized > General function prediction only

The ortholog described above: putative membrane protein
KEGG ortholog K08974

Cross-references
  COG: COG2035
